9-(8-azabicyclo(3.2.1)oct-3-ylidene)-9H-xanthene-3-carboxylic acid diethylamide
Rattus norvegicus, Comparative Toxicogenomics Database, MeSH C540165

9-(8-azabicyclo(3.2.1)oct-3-ylidene)-9H-xanthene-3-carboxylic acid diethylamide analog results in decreased expression of protein:
- Ins1 (PMID 20616206)

9-(8-azabicyclo(3.2.1)oct-3-ylidene)-9H-xanthene-3-carboxylic acid diethylamide metabolite results in decreased expression of protein:
- Ins1 (PMID 20616206)

9-(8-azabicyclo(3.2.1)oct-3-ylidene)-9H-xanthene-3-carboxylic acid diethylamide results in decreased expression of protein:
- Ins1 (PMID 20616206)

Interactions in context:
- 9-(8-azabicyclo(3.2.1)oct-3-ylidene)-9H-xanthene-3-carboxylic acid diethylamide analog binds to and results in increased activity of OPRD1 protein (PMID 20616206)
- 9-(8-azabicyclo(3.2.1)oct-3-ylidene)-9H-xanthene-3-carboxylic acid diethylamide binds to and results in increased activity of OPRD1 protein (PMID 20616206)
